Candidate Mus musculus genes, from OCR of the figure and alias matching: Cle, Atg4d, Ty

Caption: A. Particular stress stimuli (e.g. oxidative damage, hypoxia or anoxia, nutrient starvation, ER stress) can elicit different responses that cooperate to achieve optimal cellular repair and adaptation. A diverse range of stressors activate interconnected cytoprotective mechanisms able to modulate autophagy at different levels, such as transcriptional reprogramming, protein modifications (phosphorylation, acetylation, etc.) or cell cycle modulation. B. Autophagy inhibition and stress. Autophagy impairment leads to the accumulation of damaged proteins and organelles, which in turn can elicit cellular stress. Moreover, disabled autophagy can increase the abundance of p62, resulting in an enhanced activity of NF-κB, which leads to enhanced inflammation. By contrast, p62 accumulation leads to the activation of Nrf2 transcription factor and in a consequent increase in the expression of stress response enzymes. C. Mutual exclusion between autophagy and apoptosis. Autophagy, as a cytoprotective pathway, eliminates potential sources of pro-apoptotic stimuli such as damaged mitochondria, thereby setting a higher threshold against apoptosis induction. By contrast, the apoptosis-associated activation of proteases such as calpain and caspase-3 may destroy autophagy-specific factors (Atg4D, Beclin 1 or Atg5), thereby suppressing autophagy.
Paper: Autophagy and the integrated stress response. Guido Kroemer, et al. Mol Cell. ;40(2):280-293. PMC3127250, F6
Pathway figure: Autophagy and the integrated stress response
